Organism: Arabidopsis thaliana
Source: GreenCells
Tissue: floral abscission zone

Published markers (5):
- GER3 (germin 3): GER1; https://doi.org/10.1101/2022.07.14.500021
- PnsL1 (PsbP-like protein 2): PNSL1; https://doi.org/10.1101/2022.07.14.500021
- STOMAGEN (stomagen): STOMAGEN; https://doi.org/10.1101/2022.07.14.500021
- RBCS2B (Ribulose bisphosphate carboxylase (small chain) family protein): RBCS2b; https://doi.org/10.1101/2022.07.14.500021
- ESM1 (GDSL-like lipase/acylhydrolase superfamily protein): ESM1; https://doi.org/10.1101/2022.07.14.500021

Cell type: Mesophyll, floral abscission zone
